Pathway figure: Ethanol-induced Modulation of Hepatocellular Extracellular Signal-regulated Kinase-1/2 Activity via 4-Hydroxynonenal
Paper: Ethanol-induced Modulation of Hepatocellular Extracellular Signal-regulated Kinase-1/2 Activity via 4-Hydroxynonenal. Brante P. Sampey, et al. J Biol Chem. ;282(3):1925-1937. PMC2956423, FIGURE 7
Automatic matches of the figure's words to Homo sapiens gene names (unchecked): FOSL2, JUN, ELK1, FOS, MAPK1, FOSB, FOSL1, JUNB, JUND

Caption: In normal non-ethanol-exposed and non-aldehyde-exposed hepatocytes, upstream kinase events (solid arrows) cascade down through ERK-1/2 to phosphorylate and activate this signaling intermediate, resulting in the active transport of ERK-1/2 into the nucleus where phosphorylation of downstream ELK-1 and subsequently AP-1 (c-Fos, and to a lesser extent c-Jun) result in transcriptional activity. During ethanol-induced lipid peroxidation, 4-HNE forms covalent adducts with inactive ERK-1/2 in the cytosol, preventing its phosphorylation, activation, and nuclear translocation, which results in the loss of downstream ELK-1 activity (dotted arrows). The 4-HNE-mediated inactivation of ERK-1/2 and the subsequent loss of ELK-1 activity could potentially result in the loss of normal transcriptional activity through the c-Fos and c-Jun AP-1 transcription factors associated with proliferation, cell survival, and homeostasis (dashed arrows).
